Reaction: Carbamate <-> CO2 + NH3 (SABIO-RK)
Pathways: Metabolic pathways; Nitrogen metabolism
KEGG Reaction: R07316